Organism: Homo sapiens
Source: CollecTRI2
Regulator class: candidate transcription cofactor
Content: signed links from curated resources and from text mining of abstracts (ExTRI2); counts in brackets are statements of an increase or a decrease

Activated targets (89):
- ABCA12 (ATP binding cassette subfamily A member 12): ExTRI2; PMID 37247928
- ABCB1 (ATP binding cassette subfamily B member 1): ExTRI2; PMID 24831064
- ABCC1 (ATP binding cassette subfamily C member 1 (ABCC1 blood group)): ExTRI2; PMID 24831064
- ABCC2 (ATP binding cassette subfamily C member 2): ExTRI2; PMID 37247928
- ABCE1 (ATP binding cassette subfamily E member 1): ExTRI2 (2 up, 0 down); PMID 37247928
- AKT1 (AKT serine/threonine kinase 1): ExTRI2 (7 up, 1 down); PMID 20021963, 27012497, 17289898, 21993375, 21592330, 27888634, 23523798, 21531890
- ALPP (alkaline phosphatase, placental): ExTRI2; PMID 17664058
- AQP4 (aquaporin 4): ExTRI2; PMID 18854171, 35961389
- ATXN3 (ataxin 3): ExTRI2; PMID 19542537
- BCL2 (BCL2 apoptosis regulator): ExTRI2 (3 up, 1 down); PMID 17289898, 21162802, 29772186
- BCL2L1 (BCL2 like 1): ExTRI2; PMID 17289898
- BIRC2 (baculoviral IAP repeat containing 2): ExTRI2; PMID 23188828
- BIRC3 (baculoviral IAP repeat containing 3): ExTRI2; PMID 23188828
- BMPR1A (bone morphogenetic protein receptor type 1A): ExTRI2; PMID 23637019, 27312334, 21763800
- CAT (catalase): ExTRI2; PMID 27470586
- CCND1 (cyclin D1): ExTRI2; PMID 29772186
- CD274 (CD274 molecule): ExTRI2; PMID 37870169, 35385574
- CDC25C (cell division cycle 25C): ExTRI2 (2 up, 0 down); PMID 24616922, 21750987
- CHRM3 (cholinergic receptor muscarinic 3): ExTRI2; PMID 26598688
- CLDN2 (claudin 2): ExTRI2; PMID 32831294
- CSNK2B (casein kinase 2 beta): ExTRI2 (2 up, 0 down); PMID 8530080, 8449932, 18824508, 10094410, 12704797
- CTNNB1 (catenin beta 1): ExTRI2 (10 up, 1 down); PMID 25241897, 21506126, 21735093, 28442011, 16342409, 31406250, 17005722, 21702981 and 2 more
- CYP19A1 (cytochrome P450 family 19 subfamily A member 1): ExTRI2; PMID 10094401
- EIF2AK3 (eukaryotic translation initiation factor 2 alpha kinase 3): ExTRI2; PMID 28840260
- FASN (fatty acid synthase): ExTRI2; PMID 28223413
- FN1 (fibronectin 1): ExTRI2 (5 up, 0 down); PMID 29223351
- FOXC2 (forkhead box C2): ExTRI2; PMID 25486430
- GLI1 (GLI family zinc finger 1): ExTRI2 (13 up, 0 down); PMID 34548224, 25422081, 25405327, 22768056, 24958341
- GRM1 (glutamate metabotropic receptor 1): ExTRI2 (2 up, 0 down); PMID 28840260
- HAMP (hepcidin antimicrobial peptide): ExTRI2 (2 up, 0 down); PMID 24718935
- HDAC2 (histone deacetylase 2): ExTRI2 (4 up, 0 down); PMID 24616922, 21576649
- HDAC3 (histone deacetylase 3): ExTRI2; PMID 29555935
- HMOX1 (heme oxygenase 1): ExTRI2 (3 up, 0 down); PMID 18768868, 18691077
- HMOX2 (heme oxygenase 2): ExTRI2; PMID 18691077
- HSPA5 (heat shock protein family A (Hsp70) member 5): ExTRI2; PMID 22768244
- ICAM1 (intercellular adhesion molecule 1): ExTRI2 (5 up, 0 down); PMID 29223351, 26381437
- IKBKE (inhibitor of nuclear factor kappa B kinase subunit epsilon): ExTRI2; PMID 16357145
- IL6 (interleukin 6): ExTRI2; PMID 30224829
- IRF1 (interferon regulatory factor 1): ExTRI2; PMID 34378353
- ITGA2B (integrin subunit alpha 2b): ExTRI2; PMID 26381437
- ITGA6 (integrin subunit alpha 6): ExTRI2; PMID 25241897
- KSR1 (kinase suppressor of ras 1): ExTRI2; PMID 27226552
- MAPK1 (mitogen-activated protein kinase 1): ExTRI2 (2 up, 1 down); PMID 28840260, 28030587, 29097596
- MGMT (O-6-methylguanine-DNA methyltransferase): ExTRI2; PMID 31406250
- MIF (macrophage migration inhibitory factor): ExTRI2; PMID 31840901
- MMP1 (matrix metallopeptidase 1): ExTRI2; PMID 12071839
- MMP2 (matrix metallopeptidase 2): ExTRI2; PMID 28442011
- MMP3 (matrix metallopeptidase 3): ExTRI2; PMID 12071839
- MMP9 (matrix metallopeptidase 9): ExTRI2; PMID 28442011
- MUSK (muscle associated receptor tyrosine kinase): ExTRI2; PMID 16818610
- MYC (MYC proto-oncogene, bHLH transcription factor): ExTRI2; PMID 21702981
- MYOD1 (myogenic differentiation 1): ExTRI2; PMID 31268746
- NANOG (Nanog homeobox): ExTRI2 (2 up, 0 down); PMID 25241897, 34548224
- NCOR1 (nuclear receptor corepressor 1): ExTRI2; PMID 22675025
- NKX3-1 (NK3 homeobox 1): ExTRI2 (2 up, 0 down); PMID 16581776
- NOS3 (nitric oxide synthase 3): ExTRI2; PMID 21531890
- NOTCH1 (notch receptor 1): ExTRI2 (4 up, 0 down); PMID 23651443
- OPA1 (OPA1 mitochondrial dynamin like GTPase): ExTRI2; PMID 34418601
- PAK1 (p21 (RAC1) activated kinase 1): ExTRI2; PMID 26160174
- PCNA (proliferating cell nuclear antigen): ExTRI2; PMID 29772186
- PDK1 (pyruvate dehydrogenase kinase 1): ExTRI2; PMID 17289898
- PFN1 (profilin 1): ExTRI2 (3 up, 0 down); PMID 33162813
- PLA2G5 (phospholipase A2 group V): ExTRI2; PMID 20827495
- POU5F1 (POU class 5 homeobox 1): ExTRI2 (2 up, 0 down); PMID 25241897, 34548224
- PRKDC (protein kinase, DNA-activated, catalytic subunit): ExTRI2; PMID 21993375
- PROM1 (prominin 1): ExTRI2 (2 up, 1 down); PMID 27470961, 25241897
- PTCH1 (patched 1): ExTRI2 (3 up, 0 down); PMID 34548224, 24958341
- PTGS2 (prostaglandin-endoperoxide synthase 2): ExTRI2; PMID 21732411
- PTK2B (protein tyrosine kinase 2 beta): ExTRI2 (2 up, 0 down); PMID 17289898
- RELA (RELA proto-oncogene, NF-kB subunit): ExTRI2; PMID 12438279
- SCNN1A (sodium channel epithelial 1 subunit alpha): ExTRI2 (3 up, 0 down); PMID 18308722, 29021227
- SELP (selectin P): ExTRI2; PMID 26381437
- SLC39A7 (solute carrier family 39 member 7): ExTRI2 (2 up, 0 down); PMID 29058176
- SLC4A2 (solute carrier family 4 member 2): ExTRI2; PMID 28455748
- SLC6A6 (solute carrier family 6 member 6): ExTRI2 (2 up, 2 down); PMID 18542993, 20827495
- SMO (smoothened, frizzled class receptor): ExTRI2; PMID 20876583
- SNAI1 (snail family transcriptional repressor 1): ExTRI2 (3 up, 0 down); PMID 28442011, 21702981, 24831064
- SOD2 (superoxide dismutase 2): ExTRI2; PMID 27470586
- SOX2 (SRY-box transcription factor 2): ExTRI2; PMID 34548224
- TFAP2A (transcription factor AP-2 alpha): ExTRI2; PMID 21777522
- THY1 (Thy-1 cell surface antigen): ExTRI2; PMID 25241897
- TOP2A (DNA topoisomerase II alpha): ExTRI2; PMID 21254166
- TYR (tyrosinase): ExTRI2; PMID 29709918
- VCAM1 (vascular cell adhesion molecule 1): ExTRI2; PMID 26381437
- VEGFA (vascular endothelial growth factor A): ExTRI2; PMID 25993998
- VIM (vimentin): ExTRI2 (3 up, 0 down); PMID 28442011, 21702981, 24831064
- XBP1 (X-box binding protein 1): ExTRI2; PMID 22768244
- XIAP (X-linked inhibitor of apoptosis): ExTRI2; PMID 17289898
- ZFP36 (ZFP36 zinc finger CCCH-type): ExTRI2 (2 up, 0 down); PMID 21507959

Repressed targets (46):
- ABCG2 (ATP binding cassette subfamily G member 2 (JR blood group)): ExTRI2; PMID 22768056, 37247928
- BAX (BCL2 associated X, apoptosis regulator): ExTRI2 (0 up, 2 down); PMID 21162802, 29772186
- CACNA1B (calcium voltage-gated channel subunit alpha1 B): ExTRI2; PMID 35605404
- CACNA1D (calcium voltage-gated channel subunit alpha1 D): ExTRI2; PMID 35605404
- CASP3 (caspase 3): ExTRI2; PMID 37156403, 23599180
- CASP9 (caspase 9): ExTRI2; PMID 18467326
- CCL24 (C-C motif chemokine ligand 24): ExTRI2; PMID 18250151
- CD44 (CD44 molecule (IN blood group)): ExTRI2 (1 up, 1 down); PMID 27470961
- CDH1 (cadherin 1): ExTRI2 (0 up, 2 down); PMID 21702981, 24831064
- CDKN1A (cyclin dependent kinase inhibitor 1A): ExTRI2 (0 up, 3 down); PMID 21383775, 16335531, 21702981
- CREB1 (cAMP responsive element binding protein 1): ExTRI2; PMID 27001465
- CXCL10 (C-X-C motif chemokine ligand 10): ExTRI2; PMID 22675025
- CYBB (cytochrome b-245 beta chain): ExTRI2 (0 up, 2 down); PMID 19940173, 22146192
- DHFR (dihydrofolate reductase): ExTRI2; PMID 30961929, 36769342
- FOXO1 (forkhead box O1): ExTRI2 (0 up, 2 down); PMID 29891553, 19904978
- FOXO3 (forkhead box O3): ExTRI2; PMID 27470586
- IKZF1 (IKAROS family zinc finger 1): ExTRI2 (0 up, 2 down); PMID 28152014, 20708675, 22106042
- ING4 (inhibitor of growth family member 4): ExTRI2; PMID 37870169
- INS (insulin): ExTRI2 (1 up, 3 down); PMID 26598688, 29031723
- KCNN3 (potassium calcium-activated channel subfamily N member 3): ExTRI2; PMID 38014232
- MAP2K1 (mitogen-activated protein kinase kinase 1): ExTRI2; PMID 10094410
- MAP2K7 (mitogen-activated protein kinase kinase 7): ExTRI2; PMID 9139659
- MDM2 (MDM2 proto-oncogene): ExTRI2; PMID 11284721, 16335531
- MIR217 (microRNA 217): ExTRI2; PMID 28840260
- MIR27A (microRNA 27a): ExTRI2; PMID 28964816
- MIR27B (microRNA 27b): ExTRI2; PMID 28964816
- MLH1 (mutL homolog 1): ExTRI2; PMID 35326704
- MTOR (mechanistic target of rapamycin kinase): ExTRI2; PMID 23523798
- NME1 (NME/NM23 nucleoside diphosphate kinase 1): ExTRI2; PMID 17135357
- NOS2 (nitric oxide synthase 2): ExTRI2; PMID 25752455
- NOX1 (NADPH oxidase 1): ExTRI2 (1 up, 1 down); PMID 35031518
- NR4A1 (nuclear receptor subfamily 4 group A member 1): ExTRI2; PMID 30224829
- PDK4 (pyruvate dehydrogenase kinase 4): ExTRI2 (0 up, 2 down); PMID 27001465
- PPARG (peroxisome proliferator activated receptor gamma): ExTRI2 (1 up, 1 down); PMID 28964816
- PTEN (phosphatase and tensin homolog): ExTRI2 (0 up, 3 down); PMID 25727698
- PTPA (protein phosphatase 2 phosphatase activator): ExTRI2 (1 up, 1 down); PMID 10082973
- RAC1 (Rac family small GTPase 1): ExTRI2; PMID 19940173
- RPS6KB1 (ribosomal protein S6 kinase B1): ExTRI2; PMID 23523798
- RYR1 (ryanodine receptor 1): ExTRI2; PMID 35605404
- SIRT1 (sirtuin 1): ExTRI2; PMID 34904630, 19680552
- SLC18A2 (solute carrier family 18 member A2): ExTRI2; PMID 35605404
- SNAI2 (snail family transcriptional repressor 2): ExTRI2 (1 up, 1 down); PMID 29030587, 18089804, 24831064
- SOST (sclerostin): ExTRI2; PMID 35169297
- TH (tyrosine hydroxylase): ExTRI2; PMID 14675149
- TP53 (tumor protein p53): ExTRI2 (0 up, 4 down); PMID 25727698, 21702981, 7735330, 10094408, 31868330, 9662328, 16335531
- TYMS (thymidylate synthetase): ExTRI2; PMID 36769342, 20199796

Targets with no sign in the literature, given a positive sign by the database's default rules (30):
- AHR (aryl hydrocarbon receptor): ExTRI2; PMID 18089804
- BID (BH3 interacting domain death agonist): ExTRI2; PMID 21993375, 16606343, 18467326
- BMAL1 (basic helix-loop-helix ARNT like 1): ExTRI2; PMID 19330005
- BMI1 (BMI1 proto-oncogene, polycomb ring finger): ExTRI2; PMID 28270146
- CDK5 (cyclin dependent kinase 5): ExTRI2; PMID 29944965
- CSF2 (colony stimulating factor 2): ExTRI2; PMID 1768653
- CSNK2A1 (casein kinase 2 alpha 1): ExTRI2; PMID 29383814
- CX3CL1 (C-X3-C motif chemokine ligand 1): ExTRI2; PMID 37396335
- DRD1 (dopamine receptor D1): ExTRI2; PMID 29097596
- FHOD3 (formin homology 2 domain containing 3): ExTRI2; PMID 21149568, 23052206
- GSK3B (glycogen synthase kinase 3 beta): ExTRI2; PMID 21993375
- HCLS1 (hematopoietic cell-specific Lyn substrate 1): ExTRI2; PMID 10806407
- HTR3A (5-hydroxytryptamine receptor 3A): ExTRI2; PMID 12809683
- KIF5C (kinesin family member 5C): ExTRI2; PMID 18682247
- MED17 (mediator complex subunit 17): ExTRI2; PMID 28223413
- MSTN (myostatin): ExTRI2; PMID 33554779
- NOLC1 (nucleolar and coiled-body phosphoprotein 1): ExTRI2; PMID 27297113, 18790693
- NOXO1 (NADPH oxidase organizer 1): ExTRI2; PMID 35031518
- OLIG2 (oligodendrocyte transcription factor 2): ExTRI2; PMID 20368359
- PAX3 (paired box 3): ExTRI2; PMID 19904978
- PGK1 (phosphoglycerate kinase 1): ExTRI2; PMID 30392930
- PML (PML nuclear body scaffold): ExTRI2; PMID 27012497
- S100B (S100 calcium binding protein B): ExTRI2; PMID 9461574
- SCN2A (sodium voltage-gated channel alpha subunit 2): ExTRI2; PMID 26917740
- SCN8A (sodium voltage-gated channel alpha subunit 8): ExTRI2; PMID 26917740
- SLC29A1 (solute carrier family 29 member 1 (Augustine blood group)): ExTRI2; PMID 17520485, 15500446
- TWIST1 (twist family bHLH transcription factor 1): ExTRI2; PMID 38134595
- VWF (von Willebrand factor): ExTRI2; PMID 26381437
- YBX1 (Y-box binding protein 1): ExTRI2; PMID 31713447
- YY1 (YY1 transcription factor): ExTRI2; PMID 22184066

Regulator: CSNK2A2 (casein kinase 2 alpha 2)
